PLA2G15 (phospholipase A2, group XV)
Signalling relations curated in SPIKE. Organism: Homo sapiens.

- Interacts with: IMMT (IP) [PMID 16169070, 16713569]